Exportome - compiled from various sources

Organism: Plasmodium falciparum 3D7
Source: Malaria Parasite Metabolic Pathways (MPMP)

Proteins in the map:
- PF3D7_0100600: rifin PIR protein
- PF3D7_0100900: rifin PIR protein
- PF3D7_0101100: exported protein family 4 Plasmodium exported protein (hyp5), unknown function
- PF3D7_0101400: exported protein family 1, pseudogene
- PF3D7_0101600: PIR protein rifin
- PF3D7_0101800: stevor PIR protein
- PF3D7_0102200: ring-infected erythrocyte surface antigen
- PF3D7_0102500: erythrocyte binding antigen-181
- PF3D7_0104200: StAR-related lipid transfer protein
- PF3D7_0107300: conserved plasmodium protein, unknown function
- PF3D7_0112800: Plasmodium exported protein (hyp11), unknown function
- PF3D7_0113000: glutamic acid-rich protein
- PF3D7_0113300
- PF3D7_0113700: heat shock protein 40, type II
- PF3D7_0113900: Plasmodium exported protein (hyp8)
- PF3D7_0114100: Pfmc-2TM Maurer's cleft two transmembrane protein
- PF3D7_0114200: Plasmodium exported protein (hyp4), unknown function exported protein family 3
- PF3D7_0114500: Plasmodium exported protein (hyp10), unknown function
- PF3D7_0114700: rifin PIR protein
- PF3D7_0114800: Plasmodium exported protein (hyp7), unknown function
- PF3D7_0115200: rifin PIR protein
- PF3D7_0115300: rifin
- PF3D7_0115400: stevor PIR protein
- PF3D7_0115700: erythrocyte membrane protein 1, PfEMP1
- PF3D7_0200400: stevor PIR protein
- PF3D7_0200500: rifin PIR protein
- PF3D7_0201000: rifin PIR protein
- PF3D7_0201200: PIR protein rifin
- PF3D7_0201400: Plasmodium exported protein (hyp10), unknown function
- PF3D7_0201500: Plasmodium exported protein (hyp9), unknown function
- PF3D7_0201700: DnaJ protein, putative
- PF3D7_0201900: erythrocyte membrane protein 3
- PF3D7_0202200: EMP1-trafficking protein
- PF3D7_0202500: early transcribed membrane protein 2
- PF3D7_0206800: merozoite surface protein 2
- PF3D7_0206900: merozoite surface protein 5
- PF3D7_0207000: merozoite surface protein 4
- PF3D7_0214100: protein transport protein SEC31
- PF3D7_0219900: Plasmodium exported protein, unknown function
- PF3D7_0220000: liver stage antigen 3
- PF3D7_0220100: DnaJ protein, putative
- PF3D7_0220600: Plasmodium exported protein (hyp9), unknown function
- PF3D7_0220700: Plasmodium exported protein (hyp9), unknown function
- PF3D7_0221400: PIR protein stevor
- PF3D7_0222500
- PF3D7_0222800: PIR protein stevor
- PF3D7_0223200: rifin
- PF3D7_0223400: rifin PIR protein
- PF3D7_0223500: erythrocyte membrane protein 1, PfEMP1
- PF3D7_0300100: erythrocyte membrane protein 1, PfEMP1
- PF3D7_0300700: rifin
- PF3D7_0300800: rifin PIR protein
- PF3D7_0301400: Plasmodium exported protein, unknown function
- PF3D7_0301600: Plasmodium exported protein (hyp1), unknown function gametocyte exported protein 21
- PF3D7_0302200: cytoadherence linked asexual protein 3.2
- PF3D7_0303000: N-ethylmaleimide-sensitive fusion protein
- PF3D7_0304600: circumsporozoite (CS) protein
- PF3D7_0309800: YTH domain-containing protein 2, putative
- PF3D7_0321200: UDP-N-acetylglucosamine--dolichyl-phosphate n-acetylglucosaminephosphotransferase, putative
- PF3D7_0324100: Pfmc-2TM Maurer's cleft two transmembrane protein
- PF3D7_0324200: Plasmodium exported protein (hyp4), unknown function exported protein family 3
- PF3D7_0324300: Plasmodium exported protein (hyp5), unknown function exported protein family 4
- PF3D7_0324500: rifin
- PF3D7_0324600: PIR protein stevor
- PF3D7_0324800: rifin
- PF3D7_0400400: erythrocyte membrane protein 1, PfEMP1
- PF3D7_0400700: PIR protein rifin
- PF3D7_0400800: PIR protein stevor
- PF3D7_0400900: rifin
- PF3D7_0401200: rifin
- PF3D7_0401300: rifin
- PF3D7_0402000: Plasmodium exported protein (PHISTa), unknown function
- PF3D7_0402400: Plasmodium exported protein, unknown function gametocyte exported protein 18
- PF3D7_0404600: conserved Plasmodium membrane protein, unknown function
- PF3D7_0406200: parasitophorous vacuole membrane protein s16; sexual stage-specific protein s16
- PF3D7_0410000: erythrocyte vesicle protein 1
- PF3D7_0411900: DNA polymerase alpha
- PF3D7_0412700: erythrocyte membrane protein 1, PfEMP1
- PF3D7_0413100: erythrocyte membrane protein 1, PfEMP1
- PF3D7_0413200: PIR protein rifin
- PF3D7_0413300: rifin
- PF3D7_0416800: small GTP-binding protein sar1
- PF3D7_0420700: erythrocyte membrane protein 1, PfEMP1
- PF3D7_0421100: erythrocyte membrane protein 1, PfEMP1
- PF3D7_0421300: erythrocyte membrane protein 1, PfEMP1
- PF3D7_0423700: early transcribed membrane protein 4
- PF3D7_0424400: surface-associated interspersed protein 4.2 (SURFIN 4.2)
- PF3D7_0424500: serine/threonine protein kinase, FIKK family
- PF3D7_0424600: plasmodium exported protein (phistb)
- PF3D7_0424800: Plasmodium exported protein (PHISTb), unknown function
- PF3D7_0424900: Plasmodium exported protein (PHISTa), unknown function
- PF3D7_0425100: Plasmodium exported protein (hyp6), unknown function
- PF3D7_0425400: Plasmodium exported protein (PHISTa), unknown function
- PF3D7_0425500: PIR protein stevor
- PF3D7_0425700: rifin PIR protein
- PF3D7_0425900: PIR protein rifin
- PF3D7_0500100: erythrocyte membrane protein 1, PfEMP1
- PF3D7_0500400: rifin
- PF3D7_0500500: PIR protein rifin
- PF3D7_0501000: Plasmodium exported protein, unknown function
- PF3D7_0501100: co-chaperone j domain protein jdp
- PF3D7_0523900: merc domain-containing protein, putative
- PF3D7_0532300: Plasmodium exported protein (PHISTb), unknown function
- PF3D7_0532400: lysine-rich membrane-associated PHISTb protein
- PF3D7_0532600: Plasmodium exported protein, unknown function
- PF3D7_0532900: PIR protein rifin
- PF3D7_0600700: rifin PIR protein
- PF3D7_0601100: exported protein family 3 Plasmodium exported protein (hyp4), unknown function
- PF3D7_0601200: Pfmc-2TM Maurer's cleft two transmembrane protein
- PF3D7_0603400: trophozoite exported protein 1
- PF3D7_0617600: PIR protein stevor
- PF3D7_0617700: rifin PIR protein
- PF3D7_0619400: cell division cycle protein 48 homologue, putative
- PF3D7_0631100: Plasmodium exported protein (PHISTb), unknown function
- PF3D7_0631400: Pfmc-2TM Maurer's cleft two transmembrane protein
- PF3D7_0631500: Plasmodium exported protein (hyp4), unknown function exported protein family 3
- PF3D7_0631600: Plasmodium exported protein (hyp5), unknown function exported protein family 4
- PF3D7_0631800: rifin
- PF3D7_0631900: stevor PIR protein
- PF3D7_0632000: rifin
- PF3D7_0632100: rifin
- PF3D7_0632200: rifin
- PF3D7_0632300: PIR protein rifin
- PF3D7_0632400: rifin
- PF3D7_0632500: erythrocyte membrane protein 1, PfEMP1
- PF3D7_0632700: rifin
- PF3D7_0700200: PIR protein rifin
- PF3D7_0700500: rifin
- PF3D7_0700800: Pfmc-2TM Maurer's cleft two transmembrane protein
- PF3D7_0701500: Plasmodium exported protein (hyp4), unknown function exported protein family 3
- PF3D7_0701600: Pfmc-2TM Maurer's cleft two transmembrane protein
- PF3D7_0701800: PIR protein rifin
- PF3D7_0701900: Plasmodium exported protein, unknown function
- PF3D7_0702000: Plasmodium exported protein (hyp12), unknown function
- PF3D7_0702300: sporozoite threonine and asparagine-rich protein
- PF3D7_0702400: small exported membrane protein 1
- PF3D7_0702500: Plasmodium exported protein, unknown function
- PF3D7_0703100: cytosolic iron-sulfur assembly component 2, putative
- PF3D7_0707300: rhoptry-associated membrane antigen
- PF3D7_0711700: erythrocyte membrane protein 1, PfEMP1
- PF3D7_0712000: erythrocyte membrane protein 1, PfEMP1
- PF3D7_0712300: erythrocyte membrane protein 1, PfEMP1
- PF3D7_0712800: erythrocyte membrane protein 1, PfEMP1
- PF3D7_0712900: erythrocyte membrane protein 1, PfEMP1
- PF3D7_0713000: rifin PIR protein
- PF3D7_0713100: Pfmc-2TM Maurer's cleft two transmembrane protein
- PF3D7_0718100: exported serine/threonine protein kinase
- PF3D7_0730800: Plasmodium exported protein, unknown function
- PF3D7_0730900: EMP1-trafficking protein
- PF3D7_0731100: gametocyte exported protein 11 EMP1-trafficking protein
- PF3D7_0731200: Plasmodium exported protein, unknown function
- PF3D7_0731300: Plasmodium exported protein (PHISTb), unknown function
- PF3D7_0731700: Plasmodium exported protein (hyp9), unknown function
- PF3D7_0732000: PIR protein stevor
- PF3D7_0732200: rifin PIR protein
- PF3D7_0732300: PIR protein rifin
- PF3D7_0732400: PIR protein rifin
- PF3D7_0732500: rifin PIR protein
- PF3D7_0732700: rifin
- PF3D7_0732900: PIR protein rifin
- PF3D7_0733000: erythrocyte membrane protein 1, PfEMP1
- PF3D7_0800100: erythrocyte membrane protein 1, PfEMP1
- PF3D7_0800200: erythrocyte membrane protein 1, PfEMP1
- PF3D7_0800300: erythrocyte membrane protein 1, PfEMP1
- PF3D7_0800500: PIR protein rifin
- PF3D7_0800800: Plasmodium exported protein (hyp7), unknown function
- PF3D7_0801000: Plasmodium exported protein PHISTc
- PF3D7_0807700: serine protease DegP
- PF3D7_0808600: erythrocyte membrane protein 1, PfEMP1
- PF3D7_0808700: erythrocyte membrane protein 1, PfEMP1
- PF3D7_0808800: PIR protein rifin
- PF3D7_0808900: rifin PIR protein
- PF3D7_0814100: conserved Plasmodium protein, unknown function
- PF3D7_0818900: PfHsp70-1
- PF3D7_0822600: protein transport protein SEC23
- PF3D7_0825700: crystalloid-specific ph domain-containing protein, putative
- PF3D7_0825800: ATP synthase-associated protein
- PF3D7_0830300: sporozoite invasion-associated protein 2
- PF3D7_0830400: cra domain-containing protein, putative
- PF3D7_0830500: tryptophan/threonine-rich antigen sporozoite and liver stage tryptophan-rich protein, putative
- PF3D7_0830600: Plasmodium exported protein (PHISTc), unknown function
- PF3D7_0830900: Plasmodium exported protein, unknown function
- PF3D7_0831300: gametocyte exported protein 13 Plasmodium exported protein, unknown function
- PF3D7_0831400: Plasmodium exported protein, unknown function
- PF3D7_0831700: PfHsp70-x
- PF3D7_0831800: histidine-rich protein II
- PF3D7_0832000: PIR protein stevor
- PF3D7_0832200: Plasmodium exported protein (PHISTa-like), unknown function
- PF3D7_0832300: Plasmodium exported protein (PHISTa-like), unknown function
- PF3D7_0832500: PIR protein rifin
- PF3D7_0832600: stevor PIR protein
- PF3D7_0832900: stevor PIR protein
- PF3D7_0833000: PIR protein rifin
- PF3D7_0833100: rifin PIR protein
- PF3D7_0833200: rifin PIR protein
- PF3D7_0833400: rifin PIR protein
- PF3D7_0900100: erythrocyte membrane protein 1, PfEMP1
- PF3D7_0900200: rifin PIR protein
- PF3D7_0900300: PIR protein rifin
- PF3D7_0900400: rifin PIR protein
- PF3D7_0900500: rifin
- PF3D7_0900600: rifin
- PF3D7_0900700: rifin
- PF3D7_0900900: stevor PIR protein
- PF3D7_0901000: rifin
- PF3D7_0901100: rifin
- PF3D7_0901300: rifin PIR protein
- PF3D7_0901400: rifin
- PF3D7_0901500: rifin
- PF3D7_0901600: PIR protein stevor
- PF3D7_0902100: serine/threonine protein kinase, FIKK family
- PF3D7_0902200: serine/threonine protein kinase, FIKK family
- PF3D7_0902300: serine/threonine protein kinase, FIKK family
- PF3D7_0902500: serine/threonine protein kinase, FIKK family
- PF3D7_0902600: serine/threonine protein kinase, FIKK family
- PF3D7_0920600: conserved Plasmodium protein, unknown function
- PF3D7_0929400: high molecular weight rhoptry protein 2
- PF3D7_0931300: conserved plasmodium protein, unknown function
- PF3D7_0935800: cytoadherence linked asexual protein 9
- PF3D7_0935900: ring-exported protein 1
- PF3D7_0936200: Plasmodium exported protein (hyp11), unknown function
- PF3D7_0936300: ring-exported protein 3
- PF3D7_0936400: ring-exported protein 4
- PF3D7_0936800: Plasmodium exported protein (PHISTc), unknown function
- PF3D7_0937000: Plasmodium exported protein (PHISTb), unknown function; MEC domain-containing protein
- PF3D7_0937100: Plasmodium exported protein, unknown function
- PF3D7_0937400: rifin
- PF3D7_0937500: rifin PIR protein
- PF3D7_0937700: rifin PIR protein
- PF3D7_1000400: rifin PIR protein
- PF3D7_1000600: rifin PIR protein
- PF3D7_1001000: chondroitin sulfate a ligand; plasmodium exported protein (hyp12)
- PF3D7_1001400: exported lipase 1
- PF3D7_1001600: exported lipase 2
- PF3D7_1001900: Plasmodium exported protein (hyp16), unknown function
- PF3D7_1013700: thioredoxin-like protein, putative
- PF3D7_1016300: glycophorin binding protein
- PF3D7_1016400: serine/threonine protein kinase, FIKK family
- PF3D7_1018200: serine/threonine protein phosphatase 8, putative
- PF3D7_1033000: heptatricopeptide repeat-containing protein hpr1, putative
- PF3D7_1035200: S-antigen
- PF3D7_1036300: merozoite surface protein
- PF3D7_1038400: gametocyte-specific protein
- PF3D7_1038500: Plasmodium exported protein, unknown function
- PF3D7_1038600: Plasmodium exported protein, unknown function
- PF3D7_1038800: RESA-like protein with PHIST and DnaJ domains? MEC domain-containing protein
- PF3D7_1039800: Plasmodium exported protein (hyp4), unknown function exported protein family 3
- PF3D7_1039900: Plasmodium exported protein (hyp5), unknown function exported protein family 4
- PF3D7_1040000: rifin
- PF3D7_1040100: rifin
- PF3D7_1040200: PIR protein stevor
- PF3D7_1040400: rifin
- PF3D7_1040500: rifin
- PF3D7_1040600: rifin
- PF3D7_1040700: PIR protein rifin
- PF3D7_1040900: PIR protein rifin
- PF3D7_1041100: rifin PIR protein
- PF3D7_1041200: rifin PIR protein
- PF3D7_1100200: erythrocyte membrane protein 1, PfEMP1
- PF3D7_1100300: rifin
- PF3D7_1100400: rifin
- PF3D7_1101100: PIR protein rifin
- PF3D7_1101200: rifin
- PF3D7_1101300: rifin
- PF3D7_1101600: exported protein family 3 Plasmodium exported protein (hyp4), unknown function
- PF3D7_1101700: Pfmc-2TM Maurer's cleft two transmembrane protein
- PF3D7_1102500: gametocyte exported protein 2 Plasmodium exported protein (PHISTb), unknown function
- PF3D7_1102600: gametocyte exported protein 14 Plasmodium exported protein, unknown function
- PF3D7_1120500: tRNA nucleotidyltransferase, putative
- PF3D7_1121600: parasitophorous vacuole membrane antigen QF 116 exported protein 1 circumsporozoite-related antigen
- PF3D7_1121700: ABC transporter F family member 2 protein GCN20
- PF3D7_1133400: apical membrane antigen 1
- PF3D7_1143200: DnaJ protein, putative
- PF3D7_1148700: Plasmodium exported protein (PHISTc), unknown function gametocyte exported protein 12
- PF3D7_1149100: Plasmodium exported protein, unknown function
- PF3D7_1149900: stevor PIR protein
- PF3D7_1150200: rifin PIR protein
- PF3D7_1150300: rifin
- PF3D7_1200200: PIR protein rifin
- PF3D7_1200300: PIR protein rifin
- PF3D7_1200500: rifin
- PF3D7_1200600: erythrocyte membrane protein 1, PfEMP1
- PF3D7_1200800: serine/threonine protein kinase, FIKK family
- PF3D7_1201000: Plasmodium exported protein (PHISTb), unknown function
- PF3D7_1201100: RESA-like protein with PHIST and DnaJ domains; MEC domain-containing protein
- PF3D7_1201300: liver stage associated protein 1 early transcribed membrane protein
- PF3D7_1208200: cysteine repeat modular protein 3
- PF3D7_1210700: conserved Plasmodium protein, unknown function
- PF3D7_1212100: peripheral plastid protein 1, putative
- PF3D7_1216700: perforin-like protein 2
- PF3D7_1221900: conserved Plasmodium membrane protein, unknown function
- PF3D7_1233400: conserved Plasmodium membrane protein, unknown function
- PF3D7_1233800: conserved Plasmodium protein, unknown function
- PF3D7_1234400: microgamete surface protein migs, putative
- PF3D7_1246200: actin I
- PF3D7_1252300: conserved Plasmodium protein, unknown function
- PF3D7_1252700: Plasmodium exported protein (PHISTb), unknown function
- PF3D7_1252800
- PF3D7_1252900: Plasmodium exported protein, unknown function
- PF3D7_1253000: gametocyte exported protein 1 gametocyte erythrocyte cytosolic protein
- PF3D7_1253100: Plasmodium exported protein (PHISTa), unknown function
- PF3D7_1253500: Plasmodium exported protein, unknown function
- PF3D7_1253800: Plasmodium exported protein (PHISTa), unknown function
- PF3D7_1254000: rifin
- PF3D7_1254200: rifin
- PF3D7_1254300: PIR protein stevor
- PF3D7_1254400: rifin
- PF3D7_1254500: rifin
- PF3D7_1254600: stevor PIR protein
- PF3D7_1254700: rifin
- PF3D7_1254800: rifin
- PF3D7_1255000: rifin PIR protein
- PF3D7_1255100: rifin
- PF3D7_1300200: rifin PIR protein
- PF3D7_1300400: PIR protein rifin
- PF3D7_1300600: rifin PIR protein
- PF3D7_1300700: PIR protein rifin
- PF3D7_1300900: PIR protein stevor
- PF3D7_1301200: glycophorin binding protein
- PF3D7_1301700: cx3cl1-binding protein 2, gametocyte exported protein 7, GEXP7
- PF3D7_1301900: Plasmodium exported protein, unknown function
- PF3D7_1302000: EMP1-trafficking protein
- PF3D7_1311800: M1-family alanyl aminopeptidase
- PF3D7_1313300: peptidyl-prolyl cis-trans isomerase, putative
- PF3D7_1316200: ADP-ribosylation factor, putative
- PF3D7_1321600: cGMP-specific 3',5'-cyclic phosphodiesterase gamma, putative
- PF3D7_1325900: conserved Plasmodium protein, unknown function
- PF3D7_1334300: MSP7-like protein
- PF3D7_1334500: MSP7-like protein
- PF3D7_1334700: MSP7-like protein
- PF3D7_1339900: ABC transporter B family member 5, putative, ABCB5
- PF3D7_1353100: Plasmodium exported protein, unknown function
- PF3D7_1353200: membrane associated histidine-rich protein 2
- PF3D7_1357000: elongation factor 1-alpha
- PF3D7_1360000: ATP synthase-associated protein, putative
- PF3D7_1371700: serine/threonine protein kinase, FIKK family fikk13
- PF3D7_1372000: Plasmodium exported protein (PHISTa), unknown function
- PF3D7_1372200: histidine-rich protein III
- PF3D7_1372700: PIR protein rifin
- PF3D7_1372800: stevor PIR protein
- PF3D7_1373000: PIR protein rifin
- PF3D7_1373100: PIR protein rifin
- PF3D7_1373300: PIR protein rifin
- PF3D7_1373400: PIR protein rifin
- PF3D7_1373500: erythrocyte membrane protein 1, PfEMP1
- PF3D7_1400300: rifin
- PF3D7_1400400: PIR protein rifin
- PF3D7_1400500: rifin PIR protein
- PF3D7_1400600: rifin PIR protein
- PF3D7_1400700: stevor PIR protein
- PF3D7_1401000: GBPH protein
- PF3D7_1401100: DnaJ protein, putative
- PF3D7_1401200: Plasmodium exported protein, unknown function
- PF3D7_1401300: proline aminopeptidase
- PF3D7_1401600: Plasmodium exported protein (PHISTb), unknown function; MEC domain-containing protein
- PF3D7_1401700: conserved plasmodium protein, unknown function
- PF3D7_1404800: conserved Plasmodium protein, unknown function
- PF3D7_1425900: protein hgh1, putative
- PF3D7_1427100: lipase, putative
- PF3D7_1433700: conserved Plasmodium protein, unknown function
- PF3D7_1458000: cysteine proteinase falcipain 1
- PF3D7_1462800: glyceraldehyde-3-phosphate dehydrogenase
- PF3D7_1463900: rhoptry neck protein 11, putative
- PF3D7_1464600: serine/threonine protein phosphatase uis2, putative
- PF3D7_1471100: exported protein 2
- PF3D7_1476600: Plasmodium exported protein, unknown function
- PF3D7_1477100: Plasmodium exported protein (hyp6), unknown function
- PF3D7_1478000: gametocyte exported protein 17 Plasmodium exported protein (PHISTa), unknown function
- PF3D7_1478600: EMP1-trafficking protein
- PF3D7_1478800: Plasmodium exported protein, unknown function
- PF3D7_1479100: Plasmodium exported protein, unknown function
- PF3D7_1479200: Plasmodium exported protein (PHISTa), unknown function
- PF3D7_1479400: rifin PIR protein
- PF3D7_1479600: PIR protein rifin
- PF3D7_1479700: rifin PIR protein
- PF3D7_1479800: rifin
- PF3D7_1479900: stevor PIR protein
- PF3D7_1480000: rifin PIR protein
- mal_mito_2: COX 1 cytochrome c oxidase subunit I

Category: Physiology > Protein Export
